Pathway figure: Schematic of the metabolic flux and expression of genes involved in sucrose to starch pathway in developing wheat seed
Paper: Transcriptomic Analysis of Starch Biosynthesis in the Developing Grain of Hexaploid Wheat. Boryana S. Stamova, et al. Int J Plant Genomics. 2009;2009:407426. PMC2834961, F9

Caption: Schematic of the metabolic flux and expression of genes involved in sucrose to starch pathway in developing wheat seed. Black arrows indicate enzymatic reactions. Blue broken arrows represent transport of metabolites across amyloplast membranes. Enzyme and transporter names are in green. Upper box legend indicates level of gene expression and lower box legend indicates the time or developmental stage as days postanthesis. Only the expression of genes represented on the cDNA array is shown.
